Target: TCF25
Organism: Homo sapiens
Identifier: Q9BQ70
Protein name: Ribosome quality control complex subunit TCF25

Regulation collected from pathway and interaction resources:
1. Binding partners, no direction known: GPRASP2 [HINT, HuRI, IntAct; PMID 33961781, 35271311, 25416956, 31515488, 32296183]; MAGEA11 [HPRD, IntAct, SPIKE; PMID 16189514, 31515488, 32296183, 17145710]; SAT1 [HPRD, HuRI, IntAct, SPIKE; PMID 16189514, 19060904, 21516116, 25416956, 31515488, 32296183, 17145710]

Intercellular roles and location: intracellular, transmembrane